Organism: Mus musculus
Source: miRTarBase
Content: experimentally tested microRNA to target interactions; genes are those of the organism named

Weak evidence from HITS-CLIP, PMID 21258322 (5):
- Zfp65 (zinc finger protein 65)
- Ms4a6c (membrane-spanning 4-domains, subfamily A, member 6C)
- Mcmdc2 (minichromosome maintenance domain containing 2)
- Zfp937 (zinc finger protein 937)
- Maoa (monoamine oxidase A)

Weak evidence from HITS-CLIP, PMID 23597149 (2):
Hlcs Cyb5r1

Weak evidence from HITS-CLIP, PMID 25083871 (1):
Plxnc1

microRNA: mmu-miR-3091-3p
